Pathway figure: 肠道菌群参与肿瘤侵袭与转移
Paper: 肠道菌群参与肿瘤侵袭与转移. 思庆 黄, et al. Zhong Nan Da Xue Xue Bao Yi Xue Ban. 2025 Dec 28;50(12). PMC12989424, F2
Text mining of the figure suggests these Homo sapiens genes: MIR1246, LRRC19, TLR4, CXCL16, RHOA, ZEB1, MYD88, TRAF6, CDH2, CDH1, FUT8, MIR21, KRT7-AS, MIR139, KRT7, MMP9, CCL20, CCL2

Caption: 肠道菌群通过多种通路构成一个高效的促转移网络Figure 2 Gut microbiota forms an efficient transfer promotion network through multiple pathwaysThe gut microbiota directly or indirectly regulates a complex molecular network through its metabolic products or other signaling molecules, which covers key pathological processes such as epithelial-mesenchymal transition, tumor microenvironment and pre-metastatic microenvironment. It affects multiple key molecules including LRRC19/TLR4/CD147, alters the expression of EMT core markers (such as down-regulation of E-cadherin and up-regulation of N-cadherin) and transcription factors (such as Snail1, ZEB1), and regulates a series of factors such as the MMPs, chemokines (such as CCL20, IL-8) and the Gal-GalNac pathway. These pathways that interact closely together form a signal network that promotes the invasion and metastasis of cancer cells. Created with BioGDP.com. Vim: Vimentin; ZEB1: Zinc finger E-box binding homeobox 1; LRRC19: Leucine-rich repeat-containing protein 19; TLR: Toll-like receptor; CD: Cluster of differentiation; TAK1: Transforming growth factor beta-activated kinase 1; TRAF6: Tumor necrosis factor receptor-associated factor 6; Keap1: Kelch-like ECH (enoyl coenzyme A hydratase 1)-associated protein 1; MyD: Myeloid differentiation factor; PI3K: Phosphatidylinositol 3-kinase; CYPZJ2: Cytochrome P450 from Ziziphus jujuba; NRF2: Nuclear factor erythroid 2-related factor 2; ALPK1: Alpha-protein kinase 1; AKT: Protein kinase B; YBX1: Y box binding protein 1; FYT8: Fucosyltransferase 8; miR: Micro RNA; NF-κB: Nuclear factor kappa B; TGBFR: Transforming growth factor beta receptor; HDAC: Histone deacetylases; KRT7: Keratin 7; AS: Antisense; ERK: Extracellular signal-regulated kinase; MAPK: Mitogen activated protein kinase; AP: Activator protein; IL: Interleukin; Gal-GalNac: β-D-Galp-(1, 3)-D-GalpNAc; ROS: Reactive oxygen species; H2S: Hydrogen sulfide; CCL: Chemokine ligand; CXCL: C-X-C motif chemokine ligand; RhoA: Ras homolog gene family, member A; ICAM: Intercellular adhesion molecule-1
